OptFlux repository model iOD907: Biosynthesis of unsaturated fatty acids and Fatty acid biosynthesis
Organism: Kluyveromyces lactis NRRL Y-1140
8 reactions and 4 genes.

- C16220 3-Hydroxyoctadecanoyl-[acp] → C00001 H2O + C16221 (2E)-Octadecenoyl-[acp] in the mitochondrial. R07764 C4 (3-Hydroxyoctadecanoyl-[acp]=>(2E)-Octadecenoyl-[acp]+H2O), no gene assigned.
- C00004 NADH + C16221 (2E)-Octadecenoyl-[acp] + C00080 H+ → C00003 NAD+ + C04088_Octadecanoyl-[acyl-carrier protein]_C18H35OSR in the mitochondrial. R07765 C4 ((2E)-Octadecenoyl-[acp]+NADH+H+=>Octadecanoyl-[acyl-carrierprotein]+NAD+) (EC 1.3.1.9), encoded by FAS1_KLULA_KLLA0B02717g.
- C00007 Oxygen + C04088_Octadecanoyl-[acyl-carrier protein]_C18H35OSR + C00004 NADH + C00080 H+ → 2 C00001 H2O + C01203_Oleoyl-[acyl-carrier protein]_C18H33OSR + C00003 NAD+ in the mitochondrial. R03370 C4 (Octadecanoyl-[acyl-carrierprotein]+Reducedacceptor+Oxygen=>Oleoyl-[acyl-carrierprotein]+Acceptor+2H2O) (EC 1.14.19.2), no gene assigned.
- C05764 Hexadecanoyl-[acp] + C01209_Malonyl-[acyl-carrier protein]_C3H3O3SR → C16219 3-Oxostearoyl-[acp] + C00011 CO2 + C00229_Acyl-carrier protein_HSR in the cytoplasmic. R07762 C3 (Hexadecanoyl-[acp]+Malonyl-[acyl-carrierprotein]=>3-Oxostearoyl-[acp]+Acyl-carrierprotein+CO2) (EC 2.3.1.179, 2.3.1.41), encoded by CEM1_KLULA_KLLA0C08239g or FAS2_KLULA_KLLA0C15983g.
- C16219 3-Oxostearoyl-[acp] + C00005 NADPH + C00080 H+ → C16220 3-Hydroxyoctadecanoyl-[acp] + C00006 NADP+ in the cytoplasmic. R07763 C3 (3-Oxostearoyl-[acp]+NADPH+H+=>3-Hydroxyoctadecanoyl-[acp]+NADP+) (EC 1.1.1.100), encoded by FAS2_KLULA_KLLA0C15983g or OAR1_KLULA_KLLA0C12694g.
- C16220 3-Hydroxyoctadecanoyl-[acp] → C00001 H2O + C16221 (2E)-Octadecenoyl-[acp] in the cytoplasmic. R07764 C3 (3-Hydroxyoctadecanoyl-[acp]=>(2E)-Octadecenoyl-[acp]+H2O), no gene assigned.
- C00004 NADH + C00080 H+ + C16221 (2E)-Octadecenoyl-[acp] → C04088_Octadecanoyl-[acyl-carrier protein]_C18H35OSR + C00003 NAD+ in the cytoplasmic. R07765 C3 ((2E)-Octadecenoyl-[acp]+NADH+H+=>Octadecanoyl-[acyl-carrierprotein]+NAD+) (EC 1.3.1.9), encoded by FAS1_KLULA_KLLA0B02717g.
- C00007 Oxygen + C04088_Octadecanoyl-[acyl-carrier protein]_C18H35OSR + C00004 NADH + C00080 H+ → 2 C00001 H2O + C01203_Oleoyl-[acyl-carrier protein]_C18H33OSR + C00003 NAD+ in the cytoplasmic. R03370 C3 (Octadecanoyl-[acyl-carrierprotein]+Reducedacceptor+Oxygen=>Oleoyl-[acyl-carrierprotein]+Acceptor+2H2O) (EC 1.14.19.2), no gene assigned.